FCHSD2 (Homo sapiens): relations recorded in Comparative Toxicogenomics Database
Gene-to-gene relations here were derived automatically, often by joining two papers through a shared chemical. They need not mean that one gene acts on the other.

FCHSD2 has its expression controlled by NOG [PMID 27188386]; PPARA [PMID 19710929].
FCHSD2 has its state changed by ABCB1 [PMID 25728017, 28903495]; ALAD [PMID 16341691, 19515364, 20510440, 28903495, 30025905, 30081045]; ALDH2 [PMID 28212632, 28903495]; BACH1 [PMID 28903495, 36096218]; GCLM [PMID 25728017, 28903495]; GSTT1 [PMID 25728017, 28903495]; HECTD4 [PMID 28212632, 28903495]; MT2A [PMID 22005883, 28903495]; MYL2 [PMID 28212632, 28903495]; SLC11A2 [PMID 25483413, 28903495]; SLC4A7 [PMID 17687451, 28903495]; STIM1 [PMID 24953315, 28903495]; TRPC1 [PMID 24953315, 28903495]; VDR [PMID 19515364, 20692022, 23433214, 28903495].
FCHSD2 is affected by (-)-epigallocatechin 3-gallate [PMID 22079256]; 2,3,7,8-tetrachlorodibenzodioxine [PMID 20106945, 21215274, 21570461, 21632981, 22298810]; Arsenic [PMID 25304211]; CGP 52608 [PMID 28238834]; FR900359 [PMID 37730182]; Lactic Acid [PMID 30851411]; Resveratrol [PMID 23557933]; all-trans-retinoic acid [PMID 33167477]; aristolochic acid A [PMID 33212167]; benzene [PMID 19162166]; benzo[a]pyrene [PMID 20064835, 20106945, 21632981, 22316170, 27901495]; bisphenol A [PMID 28505145, 31601247]; butanal [PMID 26079696]; cadmium atom [PMID 35301059]; caffeine [PMID 35688186]; calcitriol [PMID 16002434]; cisplatin [PMID 21603599, 27392435]; cobalt dichloride [PMID 19320972]; copper(II) sulfate [PMID 19549813]; cyclosporin A [PMID 25562108]; diazinon [PMID 22964155]; dorsomorphin [PMID 27188386]; doxorubicin [PMID 29803840]; formaldehyde [PMID 27664576]; fulvestrant [PMID 31601247].
FCHSD2 is affected by hydrogen peroxide [PMID 18951874]; lead(0) [PMID 28903495]; nickel atom [PMID 24768652]; paracetamol [PMID 21420995, 22230336, 26690555, 33387578]; phenylmercury acetate [PMID 27188386]; pirinixic acid [PMID 19710929]; potassium chromate [PMID 22079256]; quercetin [PMID 21632981]; sodium arsenite [PMID 20371982]; theophylline [PMID 18951874]; trichostatin A [PMID 24935251, 26272509, 27188386]; valproic acid [PMID 23179753]; versicolorin A [PMID 32106047].
FCHSD2 is in a complex with RORA.